Birc5: innate immunity interactions
Curated in InnateDB. Organism: Mus musculus.

Rela physically associates with Birc5 promoter (physical association). chromatin immunoprecipitation assay, B cell, bone marrow, PMID 25362179
Relb physically associates with Birc5 promoter (physical association). chromatin immunoprecipitation assay, B cell, bone marrow, PMID 25362179